IdnR regulon
Escherichia coli str. K-12 substr. MG1655, RegPrecise 3

Biological process: Idonate utilization
Effector: L-idonate; 5-dehydro-D-gluconate
Regulator family: LacI
Regulator locus tag: b4264
Regulog: IdnR - Enterobacteriales
Regulator type: Transcription factor
Regulation mode: activator (repressor)
Size: 5 genes in 2 operons
Method: comparative genomics reconstruction; positions are relative to the first gene's start codon

Regulated operons:
- idnD-idnO-idnT-idnR. Site: TCACGTTATGCGTAACATAG at -117 (score 5.9). Genes: idnD (b4267): L-idonate 5-dehydrogenase (EC 1.1.1.264); idnO (b4266): 5-keto-D-gluconate 5-reductase (EC 1.1.1.69); idnT (b4265): L-idonate, D-gluconate, 5-keto-D-gluconate transporter; idnR (b4264): Positive regulator of L-idonate catabolism.
- idnK. Site: CTATGTTACGCATAACGTGA at -119 (score 5.9). Genes: idnK (b4268): Gluconokinase (EC 2.7.1.12).
